References for The Anion Transporting Prodigiosene (Prodigiosene) Family (TC 1.D.58)
============================================================

Rastogi, S., E. Marchal, I. Uddin, B. Groves, J. Colpitts, S.A. McFarland, J.T. Davis, and A. Thompson. (2013). Synthetic prodigiosenes and the influence of C-ring substitution on DNA cleavage, transmembrane chloride transport and basicity. Org Biomol Chem 11: 3834-3845.